Urea degradation in Helicobacter pylori (strain Shi470)

Class: Nitrogen metabolism

Sub-pathway: CO(2) and NH(3) from urea (urease route)
Step 1 of 1: Urease subunit alpha, gene ureA (HPSH_00355), UniProt B2UW71, EC 3.5.1.5
  urea + 2 H2O + H(+) = hydrogencarbonate + 2 NH4(+) [RHEA:20557]
  Location: Cytoplasm
  Evidence for the pathway: by sequence model
Step 1 of 1: Urease subunit beta, gene ureB (HPSH_00350), UniProt B2UW70, EC 3.5.1.5
  urea + 2 H2O + H(+) = hydrogencarbonate + 2 NH4(+) [RHEA:20557]
  Cofactors: Ni cation
  Location: Cytoplasm
  Evidence for the pathway: by sequence model
